Reaction: N-acetyl-D-mannosamine (MNXM1105881) + pyruvate (MNXM23) = N-acetyl-beta-neuraminate (MNXM1106047)
Mass and charge balanced.
Compounds:
- N-acetyl-D-mannosamine (MNXM1105881; chebi:63153), C8H15NO6, charge 0, SMILES CC(=O)N[C@@H]1C(O)O[C@H](CO)[C@@H](O)[C@@H]1O
- pyruvate (MNXM23; chebi:15361), C3H3O3, charge -1, SMILES CC(=O)C(=O)[O-]
- N-acetyl-beta-neuraminate (MNXM1106047; chebi:58705), C11H18NO9, charge -1, SMILES CC(=O)N[C@H]1[C@H]([C@H](O)[C@H](O)CO)O[C@](O)(C(=O)[O-])C[C@@H]1O

The same reaction in each source database:
- BiGG: N-Acetyl-D-mannosamine + Pyruvate = N-Acetylneuraminate
- ModelSEED: N-Acetyl-beta-neuraminate = Pyruvate + N-Acetyl-D-mannosamine
- VMH: N-acetylneuraminate => Pyruvate + N-acetyl-D-mannosamine

Names: N-Acetylneuraminate lyase; N-Acetylneuraminate pyruvate-lyase (N-acetyl-D-mannosamine-forming); R01811; N-acetylneuraminate lyase
EC numbers: 4.1.3.3 (N-acetylneuraminate lyase)
Source identifiers: BiGG ACNML, ModelSEED rxn15267, VMH ACNML, VMH ACNMLr
MetaNetX MNXR190119
